Organism: Eremothecium gossypii (strain ATCC 10895 / CBS 109.51 / FGSC 9923 / NRRL Y-1056) (Yeast) (Ashbya gossypii)

Sub-pathway: dehydro-D-arabinono-1,4-lactone from D-arabinose
Step 2 of 2: D-arabinono-1,4-lactone oxidase, gene ALO1 (AFR440C), UniProt Q752Y3, EC 1.1.3.37
  D-arabinono-1,4-lactone + O2 = dehydro-D-arabinono-1,4-lactone + H2O2 + H(+) [RHEA:23756]
  Cofactors: FAD
  Location: Mitochondrion membrane

Pathway: D-erythroascorbate biosynthesis (cofactor biosynthesis) in Eremothecium gossypii (strain ATCC 10895 / CBS 109.51 / FGSC 9923 / NRRL Y-1056) (Yeast) (Ashbya gossypii).
